Ligand: bevantolol
Type: synthetic organic

Targets:
- β1-adrenoceptor [ADRB1] (agonist, partial agonist; pKi 7.9; human; PMID 41485077)
- β1-adrenoceptor [ADRB1] (agonist, partial agonist; pEC50 7.8; human; PMID 41485077)
- β1-adrenoceptor [ADRB1] (antagonist, partial agonist; pKi 8.0; human; PMID 41485077)
- β2-adrenoceptor [ADRB2] (antagonist, partial agonist; pKi 7.3; human; PMID 41485077)